A lipid-related gene of Macaca mulatta (LIPID MAPS Proteome Database).

This is ECI1, 3,2-trans-enoyl-CoA isomerase, mitochondrial-like (Macaca mulatta).